# rocA to rocC operon

Organism: Bacillus subtilis 168
Source: SubtiWiki

Genes in order:
1. rocA (BSU_37780): 3-hydroxy-1-pyrroline-5-carboxylate dehydrogenase
2. rocB (BSU_37770): N-carbamoyl-L-ornithine hydrolase
3. rocC (BSU_37760): major transporter for arginine

Repressed by: abrB, codY
Activated by: ahrC, rocR
Sigma factor: sigL
